RHEA:85395: an N(4)-{beta-D-GlcNAc-(1->2)-alpha-D-Man-(1->3)-[beta-D-GlcNAc-(1->4)]-[beta-D-Gal-(1->4)-beta-D-GlcNAc-(1->2)-alpha-D-Man-(1->6)]-beta-D-Man-(1->4)-beta-D-GlcNAc-(1->4)-[alpha-L-Fuc-(1->6)]-beta-D-GlcNAc}-L-asparaginyl-[protein] + CMP-N-acetyl-beta-neuraminate = an N(4)-{beta-D-GlcNAc-(1->2)-alpha-D-Man-(1->3)-[beta-D-GlcNAc-(1->4)]-[alpha-Neu5Ac-(2->6)-beta-D-Gal-(1->4)-beta-D-GlcNAc-(1->2)-alpha-D-Man-(1->6)]-beta-D-Man-(1->4)-beta-D-GlcNAc-(1->4)-[alpha-L-Fuc-(1->6)]-beta-D-GlcNAc}-L-asparaginyl-[protein] + CMP + H(+)

Participants:
- an N(4)-{beta-D-GlcNAc-(1->2)-alpha-D-Man-(1->3)-[beta-D-GlcNAc-(1->4)]-[beta-D-Gal-(1->4)-beta-D-GlcNAc-(1->2)-alpha-D-Man-(1->6)]-beta-D-Man-(1->4)-beta-D-GlcNAc-(1->4)-[alpha-L-Fuc-(1->6)]-beta-D-GlcNAc}-L-asparaginyl-[protein]: GENERIC:20268; reactive part an N(4)-{beta-D-GlcNAc-(1->2)-alpha-D-Man-(1->3)-[beta-D-GlcNAc-(1->4)]-[beta-D-Gal-(1->4)-beta-D-GlcNAc-(1->2)-alpha-D-Man-(1->6)]-beta-D-Man-(1->4)-beta-D-GlcNAc-(1->4)-[alpha-L-Fuc-(1->6)]-beta-D-GlcNAc}-L-Asn residue (CHEBI:233508)
- CMP-N-acetyl-beta-neuraminate [CMP-N-acetyl-β-neuraminate(2−)]: CHEBI:57812; formula C20H29N4O16P, charge -2; SMILES CC(=O)N[C@H]1[C@H]([C@H](O)[C@H](O)CO)O[C@](OP(=O)([O-])OC[C@H]2O[C@@H](n3ccc(N)nc3=O)[C@H](O)[C@@H]2O)(C(=O)[O-])C[C@@H]1O
- an N(4)-{beta-D-GlcNAc-(1->2)-alpha-D-Man-(1->3)-[beta-D-GlcNAc-(1->4)]-[alpha-Neu5Ac-(2->6)-beta-D-Gal-(1->4)-beta-D-GlcNAc-(1->2)-alpha-D-Man-(1->6)]-beta-D-Man-(1->4)-beta-D-GlcNAc-(1->4)-[alpha-L-Fuc-(1->6)]-beta-D-GlcNAc}-L-asparaginyl-[protein]: GENERIC:20573; reactive part an N(4)-{beta-D-GlcNAc-(1->2)-alpha-D-Man-(1->3)-[beta-D-GlcNAc-(1->4)]-[alpha-Neu5Ac-(2->6)-beta-D-Gal-(1->4)-beta-D-GlcNAc-(1->2)-alpha-D-Man-(1->6)]-beta-D-Man-(1->4)-beta-D-GlcNAc-(1->4)-[alpha-L-Fuc-(1->6)]-beta-D-GlcNAc}-L-Asn residue (CHEBI:234332)
- CMP [cytidine 5'-monophosphate(2−)]: CHEBI:60377; formula C9H12N3O8P, charge -2; SMILES Nc1ccn([C@@H]2O[C@H](COP(=O)([O-])[O-])[C@@H](O)[C@H]2O)c(=O)n1
- H(+) [hydron]: CHEBI:15378; formula H, charge 1; SMILES [H+]
Reaction SMILES (left to right): *N[C@@H](CC(=O)N[C@@H]1O[C@H](CO[C@]2([H])O[C@@H](C)[C@@H](O)[C@@H](O)[C@@H]2O)[C@@H](O[C@@H]2O[C@H](CO)[C@@H](O[C@@H]3O[C@H](CO[C@H]4O[C@H](CO)[C@@H](O)[C@H](O)[C@@H]4O[C@@H]4O[C@H](CO)[C@@H](O[C@@H]5O[C@H](CO)[C@H](O)[C@H](O)[C@H]5O)[C@H](O)[C@H]4NC(C)=O)[C@@H](O[C@@H]4O[C@H](CO)[C@@H](O)[C@H](O)[C@H]4NC(C)=O)[C@H](O[C@H]4O[C@H](CO)[C@@H](O)[C@H](O)[C@@H]4O[C@@H]4O[C@H](CO)[C@@H](O)[C@H](O)[C@H]4NC(C)=O)[C@@H]3O)[C@H](O)[C@H]2NC(C)=O)[C@H](O)[C@H]1NC(C)=O)C(*)=O.[H][C@@]1([C@H](O)[C@H](O)CO)O[C@](OP(=O)([O-])OC[C@H]2O[C@@H](N3C=CC(N)=NC3=O)[C@H](O)[C@@H]2O)(C(=O)[O-])C[C@H](O)[C@H]1NC(C)=O>>*N[C@@H](CC(=O)N[C@@H]1O[C@H](CO[C@]2([H])O[C@@H](C)[C@@H](O)[C@@H](O)[C@@H]2O)[C@@H](O[C@@H]2O[C@H](CO)[C@@H](O[C@@H]3O[C@H](CO[C@H]4O[C@H](CO)[C@@H](O)[C@H](O)[C@@H]4O[C@@H]4O[C@H](CO)[C@@H](O[C@@H]5O[C@H](CO[C@]6(C(=O)[O-])C[C@H](O)[C@@H](NC(C)=O)[C@]([H])([C@H](O)[C@H](O)CO)O6)[C@H](O)[C@H](O)[C@H]5O)[C@H](O)[C@H]4NC(C)=O)[C@@H](O[C@@H]4O[C@H](CO)[C@@H](O)[C@H](O)[C@H]4NC(C)=O)[C@H](O[C@H]4O[C@H](CO)[C@@H](O)[C@H](O)[C@@H]4O[C@@H]4O[C@H](CO)[C@@H](O)[C@H](O)[C@H]4NC(C)=O)[C@@H]3O)[C@H](O)[C@H]2NC(C)=O)[C@H](O)[C@H]1NC(C)=O)C(*)=O.NC1=NC(=O)N([C@@H]2O[C@H](COP(=O)([O-])[O-])[C@@H](O)[C@H]2O)C=C1.[H+]
Status: approved, chemically balanced.

Enzymes curated in Swiss-Prot (3 proteins, 3 organisms):
- Homo sapiens (Human): ST6GAL1, Beta-galactoside alpha-2,6-sialyltransferase 1 (P15907; physiological direction left-to-right; experimental; PMID:37632720)
- Mus musculus (Mouse): St6gal1, Beta-galactoside alpha-2,6-sialyltransferase 1 (Q64685; physiological direction left-to-right; by similarity)
- Rattus norvegicus (Rat): St6gal1, Beta-galactoside alpha-2,6-sialyltransferase 1 (P13721; physiological direction left-to-right; by similarity)

Literature: PMID:37632720
